Organism: Mus musculus

Receptors in cell-cell communication lists:
- [this ligand]: listed by CellChatDB v2, ConnectomeDB2025; PCDH signalling; cell-cell contact; PMID 35253643, 32694982, 25171406
- Pcdhb11: listed by CellChatDB v2; PCDH signalling; cell-cell contact; PMID 35253643, 32694982
- Pcdhb6 (Protocadherin beta-6): listed by CellChatDB v2; PCDH signalling; cell-cell contact; PMID 35253643, 32694982
- Pcdhb8 (Protocadherin beta-8): listed by CellChatDB v2; PCDH signalling; cell-cell contact; PMID 35253643, 32694982

Ligand: Pcdhb10